# NEK1
Organism: Homo sapiens
Identifier: Q96PY6
Protein name: Serine/threonine-protein kinase Nek1

Regulation collected from pathway and interaction resources:
TLK1 (Serine/threonine-protein kinase tousled-like 1) activates NEK1 [PhosphoSite, REACH, RLIMS-P, SIGNOR, Sparser; PMID 28426283, 30928383, 29383801, 31914854, 32429458, 33673578]
AR (Androgen receptor) regulates transcription of NEK1 [HTRIdb; PMID 20610535]
FOXP3 (Forkhead box protein P3) regulates transcription of NEK1 [HTRIdb; PMID 20554955]
HIF1A (Hypoxia-inducible factor 1-alpha) regulates transcription of NEK1 [HTRIdb; PMID 19828020]
Phosphorylation at Ser14 by TLK1 [PhosphoSite]
Phosphorylation at Thr141 by TLK1 [PhosphoSite, REACH, RLIMS-P, SIGNOR, Sparser; PMID 28426283, 29383801, 31914854, 32429458, 33673578]
Phosphorylation at Tyr315 by TLK1 [PhosphoSite]
Binding partners, no direction known: LRRK2 [IntAct, Lit-BM-17; PMID 24510904, 24947832]

Intercellular roles and location: intracellular, receptor